Category: Cytochrome P450
Organism: Homo sapiens
Source: UniProt family, family

Members (60):
- CYP11A1, CYP11B1, CYP11B2, CYP17A1, CYP19A1, CYP1A1, CYP1A2, CYP1B1, CYP20A1, CYP21A2, CYP24A1, CYP26A1, CYP26B1, CYP26C1, CYP27A1, CYP27B1, CYP27C1, CYP2A13, CYP2A6, CYP2A7, CYP2B6, CYP2C18, CYP2C19, CYP2C8, CYP2C9, CYP2D6, CYP2D7, CYP2E1, CYP2F1, CYP2G1P, CYP2J2, CYP2R1, CYP2S1, CYP2U1, CYP2W1, CYP39A1, CYP3A4, CYP3A43, CYP3A5, CYP3A7, CYP46A1, CYP4A11, CYP4A22, CYP4B1, CYP4F11, CYP4F12, CYP4F2, CYP4F22, CYP4F3, CYP4F8
- CYP4V2, CYP4X1, CYP4Z1, CYP4Z2P, CYP51A1, CYP7A1, CYP7B1, CYP8B1, PTGIS, TBXAS1